Pathway: heme O biosynthesis
Organism: Parasynechococcus marenigrum (strain WH8102)

Class: Porphyrin-containing compound metabolism

Sub-pathway: heme O from protoheme
Step 1 of 1: Protoheme IX farnesyltransferase, gene ctaB (SYNW1859), UniProt Q7U550, EC 2.5.1.141
  heme b + (2E,6E)-farnesyl diphosphate + H2O = Fe(II)-heme o + diphosphate [RHEA:28070]
  Location: Cell inner membrane; Multi-pass membrane protein
  Function: Converts heme B (protoheme IX) to heme O by substitution of the vinyl group on carbon 2 of heme B porphyrin ring with a hydroxyethyl farnesyl side group.
  Evidence for the pathway: by sequence model
